Drug: Sobrerol
KEGG drug D08520
Also called: Cyclidrol; Mucoflux (TN); Sobrepin (TN)

Properties
  Formula: C10H18O2
  Exact mass: 170.1307
  Mol weight: 170.25

Efficacy
  Mucolytic

Classification
  Anatomical Therapeutic Chemical (ATC) classification > R RESPIRATORY SYSTEM > R05 COUGH AND COLD PREPARATIONS > R05C EXPECTORANTS, EXCL. COMBINATIONS WITH COUGH SUPPRESSANTS > R05CB Mucolytics > R05CB07 Sobrerol

Comment
  ATC code: R05CB07

Cross-references
  CAS: 498-71-5
  PubChem: 96025205
  LigandBox: D08520
  J-GLOBAL: J6.110G
